Regulator: COPII vesicle
Type: complex
Organism: Homo sapiens
Identifier: SIGNOR-C370
Members: SEC16A, SEC24D, SEC31A, SEC24A, SEC24B, SEC24C, SEC13, SEC23A, SEC23B, SEC31B

Targets:
1. COPII vesicle (complex) up-regulates Vesicle_transport (phenotype) (indirect). PMID 30605680